Reaction catalysed:
- deoxyamidinoproclavaminate + 2-oxoglutarate + O2 = amidinoproclavaminate + succinate + CO2
- proclavaminate + 2-oxoglutarate + O2 = dihydroclavaminate + succinate + CO2 + H2O
- dihydroclavaminate + 2-oxoglutarate + O2 = clavaminate + succinate + CO2 + H2O
Rhea reactions: proclavaminate + 2-oxoglutarate + O2 = dihydroclavaminate + succinate + CO2 + H2O (RHEA:12773); dihydroclavaminate + 2-oxoglutarate + O2 = clavaminate + succinate + CO2 + H2O (RHEA:19785); deoxyamidinoproclavaminate + 2-oxoglutarate + O2 = amidinoproclavaminate + succinate + CO2 (RHEA:20021)
Cofactors recorded on its proteins: Fe(2+) (2)
Pathways recorded on its proteins:
- Antibiotic biosynthesis; clavulanate biosynthesis; clavulanate from D-glyceraldehyde 3-phosphate and L-arginine (6)

Swiss-Prot proteins (2 in 1 organisms):
- Streptomyces clavuligerus: cs1 (Q05581), cs2 (Q05582)

This is EC 1.14.11.21, clavaminate synthase.
Other names: clavaminic acid synthase
Class: Oxidoreductases (EC 1.-.-.-) > Acting on paired donors, with incorporation or reduction of molecular oxygen. The oxygen incorporated need not be derived from O2 (EC 1.14.-.-) > With 2-oxoglutarate as one donor, and incorporation of one atom each of oxygen into both donors (EC 1.14.11.-)
Comments:
- Catalyzes three separate oxidative reactions in the pathway for the biosythesis of the beta-lactamase inhibitor clavulanate in Streptomyces clavuligerus.
- The first step (hydroxylation) is separated from the latter two (oxidative cyclization and desaturation) by the action of EC 3.5.3.22.
- The three reactions are all catalyzed at the same nonheme iron site.
